Organism: Homo sapiens
EC: 5.4.2.4; 3.1.3.13; 5.4.2.11
Copies in the complex: 2

## Function
Plays a major role in regulating hemoglobin oxygen affinity by controlling the levels of its allosteric effector 2,3-bisphosphoglycerate (2,3-BPG). Also exhibits mutase (EC 5.4.2.1) and phosphatase (EC 3.1.3.13) activities.

## Reactions catalysed
Glyceric acid 1,3-biphosphate <=> 2,3-Diphosphoglyceric acid
2,3-Diphosphoglyceric acid + Water <=> 3-Phosphoglyceric acid + Phosphate

Enzyme or complex: Bisphosphoglycerate mutase (BPGM, UniProt P07738)